Fgd4 (MGI:MGI:2183747)
Organism: Mus musculus
Type: Gene Ontology causal activity model

Annotated activities:
- Fgd4 has actin binding [PMID 9668039]
- Fgd4 acts causally upstream of or within positive regulation of JUN kinase activity [PMID 9668039]
- Fgd4 acts causally upstream of or within microspike assembly [PMID 11527409]
- Fgd4 acts causally upstream of or within lamellipodium assembly [PMID 11527409]
Other statements:
- Fgd4 (located in filopodium) [PMID 11527409]
- Fgd4 (located in lamellipodium) [PMID 11527409]